trestolone
Rattus norvegicus, Comparative Toxicogenomics Database, MeSH C064709

Trestolone results in increased activity of protein:
- Ar (PMID 35803362)

Effects on cell and tissue processes:
- trestolone inhibits the reaction [bisphenol A analog results in increased negative regulation of testosterone secretion], in Leydig Cells (PMID 35810996)
- trestolone inhibits the reaction [bisphenol F results in increased negative regulation of testosterone secretion], in Leydig Cells (PMID 35803362)
- trestolone results in increased positive regulation of testosterone secretion, in Leydig Cells (PMID 35803362)
- trestolone results in increased testosterone biosynthetic process, in Leydig Cells (PMID 35810996)
- trestolone affects testosterone secretion, in Leydig Cells, Cells, Cultured (PMID 35764126)
- [trestolone affects testosterone secretion] which results in increased secretion of Testosterone, in Leydig Cells, Cells, Cultured (PMID 35764126)
